Organism: Homo sapiens

Steps (the source gives no order; links and order are inferred where one step's product is used by another):

Reaction 1: EDA binds EDAR
EDA + EDAR -> EDA:EDAR
Compartment: plasma membrane
Ectodysplasin-A (EDA) is a trimeric type II membrane protein whose sequence includes an interrupted collagenous domain of 19 Gly-X-Y repeats and a motif conserved in the tumor necrosis factor (TNF)-related ligand family. EDA regulates ectodermal appendage formation by colocalising with cytoskeletal structures on cell surfaces (Ezer et al. 1999). Activation of the NF-kappaB pathway by the tumor necrosis factor receptor superfamily member EDAR (EDAR) and its downstream adaptator EDAR-associated death domain (EDARADD) is essential for the development of hair follicles, teeth, exocrine glands and other ectodermal structures. EDA isoform 1 specifically binds EDAR. Defects in EDA can cause X-linked hypohydrotic ectodermal dysplasia 1 (ECTD1), the most common of many distinct ectodermal dysplasias characterised by sparse hair, abnormal or missing teeth and the inability to sweat (Cluzeau et al. 2011, Sadier et al. 2014).
Where:
  EDA:EDAR = complex of EDA, EDAR
Evidence (PubMed): 10484778, 24070496, 20979233, 14656435
Leads to: step 2

Reaction 2: EDA:EDAR binds EDARADD
EDARADD [cytosol] + EDA:EDAR [plasma membrane] -> EDA:EDAR:EDARADD [plasma membrane]
Ectodysplasin-A (EDA) is a trimeric type II membrane protein related to the tumor necrosis factor (TNF)-related ligand family. Activation of the NF-kappaB pathway by the tumor necrosis factor receptor superfamily member EDAR (EDAR) and its downstream adaptator EDAR-associated death domain (EDARADD) is essential for the development and regulation of hair follicles, teeth, exocrine glands and other ectodermal structures (Yan et al. 2002). EDA isoform 1 specifically binds EDAR. A small number of hypohidrotic ectodermal dysplasias (HEDs) are caused by mutations in EDARADD (Chassaing et al. 2010).
Where:
  EDA:EDAR:EDARADD = complex of EDARADD, EDA:EDAR
Evidence (PubMed): 20222921, 11882293

Reaction 3: RANKL binds OPG
RANKL,sRANKL trimer [extracellular region] + 3 TNFRSF11B [plasma membrane] -> RANKL,sRANKL trimer:3xOPG [plasma membrane]
Tumor necrosis factor ligand superfamily member 11 (TNFSF11 aka osteoclast differentiation factor, ODF) is a cytokine that is involved in the regulation of bone remodeling and playing multiple roles in the immune system. Its effects are mediated by its binding to tumor necrosis factor receptor superfamily members TNFRSF11A (aka RANK) (Nakagawa et al. 1998) and TNFRSF11B (aka OPG) (Luan et al. 2012).
Defects in TNFSF11 can cause autosomal recessive osteopetrosis 2 (OPTB2; MIM:259710), characterised by abnormally dense bone due to defective resorption of immature bone (Sobacchi et al. 2007). Defects in TNFRSF11A and B cause bone remodelling/osteopathy disorders (Hughes et al. 2000, Guerrini et al. 2008, Cundy et al. 2002).
Where:
  RANKL,sRANKL trimer = any of RANKL trimer, sRANKL trimer
  RANKL trimer = complex of 3 TNFSF11
  sRANKL trimer = complex of 3 sRANKL (TNFSF11)
  RANKL,sRANKL trimer:3xOPG = complex of RANKL,sRANKL trimer, 3 TNFRSF11B
Evidence (PubMed): 18606301, 17632511, 10615125, 22664871, 9878548, 12189164

Reaction 4: EDA-3 binds EDA2R
EDA2R + EDA-3 -> EDA-3:EDA2R
Compartment: plasma membrane
Ectodysplasin-A (EDA) is a trimeric type II membrane protein whose sequence includes an interrupted collagenous domain of 19 Gly-X-Y repeats and a motif conserved in the tumor necrosis factor (TNF)-related ligand family. EDA regulates ectodermal appendage formation by colocalising with cytoskeletal structures on cell surfaces (Ezer et al. 1999). Activation of the NF-kappaB pathway by the tumor necrosis factor receptor superfamily member EDAR (EDAR) and its downstream adaptator EDAR-associated death domain (EDARADD) is essential for the development of hair follicles, teeth, exocrine glands and other ectodermal structures. EDA isoform 3 specifically binds tumor necrosis factor receptor superfamily member 27 (EDA2R aka XEDAR) whilst EDA isoform 1 specifcally binds EDAR (Hymowitz et al. 2003).
Where:
  EDA-3:EDA2R = complex of EDA2R, EDA-3
Evidence (PubMed): 10484778, 14656435

Reaction 5: OX40L binds OX40
3 TNFRSF4 + OX40L trimer -> 3xOX40:OX40L trimer
Compartment: plasma membrane
T-cell activation is mediated not only by antigen stimulation through T-cell receptors but also by costimulatory signals through costimulatory molecules. Among several costimulatory molecules, the tumor necrosis factor (TNF) receptor family member OX40 (also known as TNFRSF4 or CD134) plays a key role in the survival and homeostasis of effector and memory T cells (Godfrey et al. 1994, Kashiwakura et al. 2004, Zingoni et al. 2004). OX40 mediates this costimulation by binding to its partner OX40L (also known as TNFSF4 or CD252). OX40 is a type I transmembrane protein expressed predominantly on T-lymphocytes early after antigen activation. It binds with OX40L trimer expressed on activated antigen presenting cells and endothelial cells within acute inflammatory environments. OX40 mediates signalling independently and also can augment antigen-driven TCR signalling. OX40 signalling leads to the activation of NFkB1 (p50-RELA) to stimulate survival signals to T cells in the absence of antigen recognition. It can also activate hence to activation of noncanonical NF-κB2 (p52-RELB) through NIK which might also be necessary for transmitting survival signals (Kawamata et al. 1998, Arch et al. 1998). OX40 can also enhance TCR-induced calcium influx, leading to strong nuclear accumulation of NFATc1 and NFATc2 that likely regulate production of cytokines (So et al. 2006, Croft 2010).
Where:
  OX40L trimer = complex of 3 TNFSF4
  3xOX40:OX40L trimer = complex of 3 TNFRSF4, OX40L trimer
Evidence (PubMed): 20510730, 15470070, 20307208, 15356117, 7913952, 16501042

Reaction 6: LTA trimer binds TNFRSF1A,1B,14
TNFRSF1A,1B,14 + LTA trimer -> LTA trimer:TNFRSF1A,1B,14
Compartment: plasma membrane
Lymphotoxin-alpha (LTA) is a cytokine produced by lymphocytes that plays an important role in the inflammatory and immunologic response. LTA is a product of stimulated T cells and can help elicit cytotoxic effects on cancer cells. In its homotrimeric form, LTA binds the tumor necrosis factor receptor superfamily members TNFRSF1A, 1B and 14 (Aggarwal 2003).
Where:
  TNFRSF1A,1B,14 = any of TNFRSF14, TNFRSF1B, TNFRSF1A(30-45)
  LTA trimer = complex of 3 LTA
  LTA trimer:TNFRSF1A,1B,14 = complex of TNFRSF1A,1B,14, LTA trimer
Evidence (PubMed): 12949498

Reaction 7: TNFRSF6B binds TNFSF6,14,15
TNFRSF6B [extracellular region] + TNFSF6,14,15 [plasma membrane] -> TNFRSF6B:TNFSF6,14,15 [plasma membrane]
Tumor necrosis factor ligand superfamily member 15 (TNFSF15 aka VEGI) mediates the activation of NF-kappaB and subsequently can inhibit vascular endothelial growth, angiogenesis and promote activation of caspases and apoptosis (Haridas et al. 1999). TNFSF15 can bind the secreted decoy receptor tumor necrosis factor receptor superfamily member 6B (TNFRSF6B aka DcR3). Upon binding, the cytotoxic effects of TNFSF15 are neutralised thereby protecting against apoptosis. TNFRSF6B can also neutralise the cytotoxic ligands TNFSF14 (aka LIGHT) and TNFSF6 (aka FASL) (Zhan et al. 2011).
Where:
  TNFSF6,14,15 = any of TNFSF14, TNFSF15, TNFSF6 (FASLG)
  TNFRSF6B:TNFSF6,14,15 = complex of TNFRSF6B, TNFSF6,14,15
Evidence (PubMed): 21300286, 10597252

Reaction 8: CD30L binds CD30
TNFSF8 + TNFRSF8 -> CD30L:CD30
Compartment: plasma membrane
Tumor necrosis factor receptor superfamily 8 (TNFRSF8, CD30) and its ligand TNFSF8 (CD30 ligand, CD30L, CD153) are interacting cell-surface glycoproteins. TNFRSF8 is expressed on activated CD4 and CD8 T cells and B cells. It is a marker for Hodgkin's syndrome. TNFRSF8 signaling regulates hymocyte survival (Blazar et al. 2004) and peripheral T cell responses, controlling T cell survival and down-regulating cytolytic capacity (Duckett et al. 1997, Kurts et al. 1999, Telford et al. 1997).
Where:
  CD30L:CD30 = complex of TNFSF8, TNFRSF8
Evidence (PubMed): 9514701, 8871664, 9353251, 15322151, 10192335

Reaction 9: TNFSF15 binds TNFRSF25
TNFSF15 + TNFRSF25 -> TNFRSF25:TNFSF15
Compartment: plasma membrane
TNFRSF25 (also referred as DR3/TRAMP/LARD/WSL1) is a death-domain-containing tumor necrosis factor (TNF)-family receptor primarily expressed on T cells. It binds with TNFSF15 (TL1A), the TNF family ligand and induces T cell costimulation (Meylan et al. 2008).
Where:
  TNFRSF25:TNFSF15 = complex of TNFSF15, TNFRSF25
Evidence (PubMed): 11911831, 18571443

Reaction 10: TNFSF9 binds TNFRSF9
TNFSF9 trimer + 3 TNFRSF9 -> CD137:CD137L
Compartment: plasma membrane
TNFRSF9 (Tumor necrosis factor receptor superfamily member 9/4-1BB/CD137) is induced when T cells receive antigen-specific stimuli. Its ligand is TNFSF9 (Tumor necrosis factor ligand superfamily member 9/ 4-1BBL/CD137L) and is induced on antigen-presenting cells, such as dendritic cells, macrophages, and B cells. TNFSF9 forms homotrimers like rest of the TNF ligands and it may interact with three TNFRSF9 receptors. Structure of TNFSF9/TNFRSF9 is not available but model has been proposed where one receptor interacts predominantly with just one ligand from the trimer and only slightly with the C-terminal tail of the adjacent subunit (Won et al. 2009). TNFRSF9/TNFSF9 pathway co-stimulates T cells to carry out effector functions such as eradication of established tumors (Halstead et al. 2002, Bertram et al. 2002) and the broadening of primary and memory CD8+ T cell responses (Won et al. 2010, Vinay et al. 2006).
Where:
  TNFSF9 trimer = complex of 3 TNFSF9
  CD137:CD137L = complex of TNFSF9 trimer, 3 TNFRSF9
Evidence (PubMed): 11937529, 20032458, 16924475, 12021777

Reaction 11: TNFSF18 binds TNFRSF18
TNFSF18 + TNFRSF18 -> TNFSF18:TNFRSF18
Compartment: plasma membrane
Tumor necrosis factor ligand superfamily member 18 (TNFSF18) is a cytokine that regulates T-cell receptor-mediated cell death and promotes leukocyte adhesion to endothelial cells. It binds to tumor necrosis factor receptor superfamily member 18 (TNFRSF18 aka GITR) (Gurney et al. 1999).
Where:
  TNFSF18:TNFRSF18 = complex of TNFSF18, TNFRSF18
Evidence (PubMed): 10074428

Reaction 12: CD70 binds CD27
CD27 + CD70 homotrimer -> CD27:CD70 homotrimer
Compartment: plasma membrane
The CD70 antigen (CD70) is a cytokine that is found on the surface of activated but not resting T and B lymphocytes (Bowman et al. 1994). CD70 can bind to the CD27 antigen receptor (CD27), a dimeric membrane glycoprotein belonging to the tumor necrosis factor receptor family and found on the surface of most T lymphocytes (Camerini et al. 1991). This complex is thought to influence T-, B- and NK-cell functions (Salzer et al. 2013). Defects in CD27 can cause lymphoproliferative syndrome 2 (LPFS2), an autosomal recessive immunodeficiency disorder associated with persistent symptomatic EBV viremia, hypogammaglobulinemia, and impaired T-cell-dependent B-cell responses and T-cell dysfunction (van Montfrans et al. 2012, Salzer et al. 2013).
Where:
  CD70 homotrimer = complex of 3 CD70
  CD27:CD70 homotrimer = complex of CD27, CD70 homotrimer
Evidence (PubMed): 22197273, 8120384, 1655907, 22801960

Reaction 13: sBAFF,sAPRIL binds TACI,BCMA
sBAFF,sAPRIL trimers [extracellular region] + 3 TAC1,BCMA [plasma membrane] -> sBAFF,sAPRIL:3xTAC1,BCMA [plasma membrane]
B cell activating factor (BAFF also known as TNFSF13B) and a proliferation inducing ligand (APRIL also known as TNFSF13) are two related members of the tumour necrosis factor ligand super family (TNFSF) that promote B-cell proliferation. BAFF binds to three receptors B-cell activating factor belonging to the TNF family receptor (BAFFR also known as TNFRSF13C ), B-cell maturation antigen (BCMA also known as TNFRSF17) and transmembrane activator and calcium modulator and cyclophilin ligand interactor (TACI also known as TNFRSF13B), whereas APRIL interacts with TACI and BCMA. BAFF and APRIL exhibit structural similarity and overlapping yet distinct receptor binding specificity. Both BAFF and APRIL bind BCMA, but the APRIL:BCMA interaction is of higher affinity. TACI binds to both BAFF and APRIL with similar affinity (Day et al. 2005, Marsters et al. 2000, Gross et al. 2000, Rickert et al. 2011). BAFF or APRIL binding to BCMA or TACI promotes B cell development, proliferation, activation, and survival (Moore et al. 1999, Schneider et al. 1999). BAFF and APRIL are secreted as trimers, but BAFF trimers can be ordered into 60-mer arrays (Liu et al. 2003, Lopez-Fraga et al. 2001).
Where:
  sBAFF,sAPRIL trimers = any of sAPRIL trimer, sBAFF trimer
  sAPRIL trimer = complex of 3 sAPRIL (TNFSF13)
  sBAFF trimer = complex of 3 sBAFF (TNFSF13B)
  TAC1,BCMA = any of TNFRSF13B, TNFRSF17
  sBAFF,sAPRIL:3xTAC1,BCMA = complex of sBAFF,sAPRIL trimers, 3 TAC1,BCMA
Evidence (PubMed): 10359578, 10801128, 11571266, 15697217, 10898980, 10398604, 12721620, 22017435

Participating genes (29): CD27, CD70, EDA, EDA2R, EDAR, EDARADD, FASLG, LTA, TNFRSF11B, TNFRSF13B, TNFRSF14, TNFRSF17, TNFRSF18, TNFRSF1A, TNFRSF1B, TNFRSF25, TNFRSF4, TNFRSF6B, TNFRSF8, TNFRSF9, TNFSF11, TNFSF13, TNFSF13B, TNFSF14, TNFSF15, TNFSF18, TNFSF4, TNFSF8, TNFSF9

Pathway: TNFs bind their physiological receptors
Reactome R-HSA-5669034

Parent pathway: TNFR2 non-canonical NF-kB pathway

Members of the tumour necrosis factor superfamily (TNFSF) and TNF receptor superfamily (TNFRSF) have crucial roles in both innate and adaptive immunity. These members are implicated in various acquired or genetic human diseases, ranging from septic shock to autoimmune disorders, allograft rejection and cancer (So et al. 2006).
Evidence (PubMed): 16443545